L-threonine degradation via oxydo-reductase pathway in Burkholderia pseudomallei (strain 668)

Class: Amino-acid degradation

Sub-pathway: glycine from L-threonine
Step 1 of 2: L-threonine 3-dehydrogenase, gene tdh (BURPS668_A0006), UniProt A3NF91, EC 1.1.1.103
  L-threonine + NAD(+) = (2S)-2-amino-3-oxobutanoate + NADH + H(+) [RHEA:13161]
  Cofactors: Zn(2+)
  Location: Cytoplasm
  Evidence for the pathway: by sequence model
